EC 3.2.1.11: dextranase (BRENDA) (part 5 of 5)
Reaction: Dextran + H2O = dextran fragment 1 + dextran fragment 2

Ren, W.; Liu, L.; Gu, L.; Yan, W.; Feng, Y.L.; Dong, D.; Wang, S.; Lyu, M.; Wang, C. Crystal structure of GH49 dextranase from Arthrobacter oxidans KQ11 identification of catalytic base and improvement of thermostability using semirational design based on B-factors (2019), J. Agric. Food Chem., 67, 4355-4366 .
Organisms: Pseudarthrobacter oxydans, Pseudarthrobacter oxydans KQ11
Protein: A0A059VLI3 [Pseudarthrobacter oxydans, Pseudarthrobacter oxydans KQ11]
Natural substrates and products: dextran + H2O -> D-glucose + isomaltose + isomaltooligosaccharides [Pseudarthrobacter oxydans, Pseudarthrobacter oxydans KQ11]
Substrates and products: dextran T2000 + H2O -> isomaltose + isomaltotriose + isomaltooligosaccharides [Pseudarthrobacter oxydans, Pseudarthrobacter oxydans KQ11]
Variants: A356F (the mutant exhibits improved thermostability compared to the wild type enzyme) [Pseudarthrobacter oxydans]; G355F (the mutant exhibits improved thermostability compared to the wild type enzyme) [Pseudarthrobacter oxydans]; S354F (the mutant exhibits improved thermostability compared to the wild type enzyme) [Pseudarthrobacter oxydans]; S357F (the mutant exhibits improved thermostability compared to the wild type enzyme) [Pseudarthrobacter oxydans]; S357F/G355F (the mutant exhibits improved thermostability compared to the wild type enzyme) [Pseudarthrobacter oxydans]
Subunits: x * 66200, SDS-PAGE [Pseudarthrobacter oxydans]
pH optimum: 7 [Pseudarthrobacter oxydans]
pH range: 4.5-9.5 (the enzyme is inactive below pH 4.5 and above pH 9.5) [Pseudarthrobacter oxydans]
Temperature optimum: 50 °C [Pseudarthrobacter oxydans]
pH stability: 5.5-8.5 (the enzyme has a stable pH range from 5.5 to 8.5) [Pseudarthrobacter oxydans]
Thermal stability: 30-60 °C (the enzyme has a thermostable temperature of 30°C, a half-life of 30 min at 55°C and shows 9.66% residual activity after 30 min at 60°C) [Pseudarthrobacter oxydans]
Crystal structure: hanging drop vapor diffusion method, using 0.2 M MgCl2, 0.1 M HEPES (pH 7.5), and 30% (w/v) polyethylene glycol 400 [Pseudarthrobacter oxydans]
Cloning: expressed in Escherichia coli BL21(DE3) cells [Pseudarthrobacter oxydans]
Purification: ammonium sulfate precipitation and ion-exchange column chromatography [Pseudarthrobacter oxydans]
Names used: alpha-1,6-D-glucan 6-glucanohydrolase [Pseudarthrobacter oxydans]; Dex [Pseudarthrobacter oxydans]

Florez Guzman, G.Y.; Hurtado, G.B.; Ospina, S.A. New dextransucrase purification process of the enzyme produced by Leuconostoc mesenteroides IBUN 91.2.98 based on binding product and dextranase hydrolysis (2018), J. Biotechnol., 265, 8-14 .
Organisms: Chaetomium erraticum
Substrates and products: dextran + H2O -> D-glucose + ?
Localisation: extracellular
Names used: Dextranase Plus L (commercial preparation)

Netsopa, S.; Niamsanit, S.; Araki, T.; Kongkeitkajorn, M.; Milintawisamai, N. Purification and characterization including dextran hydrolysis of dextranase from Aspergillus allahabadii X26 (2019), Sugar Tech., 21, 329-340 .
Organisms: Aspergillus allahabadii, Aspergillus allahabadii X26
Natural substrates and products: dextran + H2O -> isomaltooligosaccharides (the enzyme only has specificity to the alpha(1->6) glycosidic bond of dextran) [Aspergillus allahabadii, Aspergillus allahabadii X26]
Substrates and products: dextran T10 + H2O -> isomaltose + isomaltotriose + isomaltooligosaccharides (88.64% activity compared to dextran T250) [Aspergillus allahabadii, Aspergillus allahabadii X26]; dextran T2000 + H2O -> isomaltose + isomaltotriose + isomaltooligosaccharides (87.48% activity compared to dextran T250) [Aspergillus allahabadii, Aspergillus allahabadii X26]; dextran T250 + H2O -> isomaltose + isomaltotriose + isomaltooligosaccharides (100% activity) [Aspergillus allahabadii, Aspergillus allahabadii X26]; dextran T500 + H2O -> isomaltose + isomaltotriose + isomaltooligosaccharides (90.78% activity compared to dextran T250) [Aspergillus allahabadii]; dextran T60-90 + H2O -> isomaltose + isomaltotriose + isomaltooligosaccharides (90.19% activity compared to dextran T250) [Aspergillus allahabadii]; no activity with starch, cellulose, glycol chitin, chitin, Sephadex G10, sucrose, and maltose [Aspergillus allahabadii, Aspergillus allahabadii X26]; Sephacryl S-300 + H2O -> ? (4.02% activity compared to dextran T250) [Aspergillus allahabadii]
Metals and ions: Al3+ (102.62% activity at 1 mM) [Aspergillus allahabadii]; Ca2+ (116.54% activity at 5 mM) [Aspergillus allahabadii]; Co2+ (129.42% activity at 5 mM) [Aspergillus allahabadii]; Fe2+ (104.53% activity at 1 mM) [Aspergillus allahabadii]; Mn2+ (167.32% activity at 1 mM) [Aspergillus allahabadii]
Activators (+): Urea (104.09% activity at 1 mM) [Aspergillus allahabadii]
Inhibitors (-): Al3+ (92.2% residual activity at 10 mM) [Aspergillus allahabadii]; Cu2+ (78.62% residual activity at 10 mM) [Aspergillus allahabadii]; EDTA (91.76% residual activity at 10 mM) [Aspergillus allahabadii]; Fe2+ (98.71% residual activity at 10 mM) [Aspergillus allahabadii]; Mg2+ (94.4% residual activity at 10 mM) [Aspergillus allahabadii]; SDS (91.08% residual activity at 10 mM) [Aspergillus allahabadii]; Tris (91.29% residual activity at 10 mM) [Aspergillus allahabadii]; Zn2+ (94.26% residual activity at 10 mM) [Aspergillus allahabadii]
Post-translational modification: glycoprotein [Aspergillus allahabadii]
Subunits: x * 66000, SDS-PAGE [Aspergillus allahabadii]
pH optimum: 5.8 [Aspergillus allahabadii]
Temperature optimum: 55 °C [Aspergillus allahabadii]
Temperature range: 25-65 °C (the enzyme activity successively increases with temperature from 25 to 55°C. Rising the temperatures from 55 to 60 and 65°C results in a decrease in enzyme activity by 25% and 66%, respectively) [Aspergillus allahabadii]
pH stability: 5-9 (the enzyme exhibits stability with more than 80% relative activity at pH 5.0-9.0) [Aspergillus allahabadii]
Thermal stability: 20-75 °C (the enzyme exhibits thermostability in the range of 20-50°C over an incubation period of 1.5 h. The enzyme loses more than 50% activity at 55°C and 100% activity over the range of 60-75°C. The half-life at 55°C is 52 min) [Aspergillus allahabadii]
Purification: ammonium sulfate precipitation and Sephacryl S-300 HR gel filtration [Aspergillus allahabadii]
Application: food industry (the enzyme is used for dextran elimination in sugar production process) [Aspergillus allahabadii]
Names used: alpha-1,6-D-glucan-6-glucanohydrolase [Aspergillus allahabadii]

Barzkar, N.; Babich, O.; Das, R.; Sukhikh, S.; Tamadoni Jahromi, S.; Sohail, M. Marine bacterial dextranases fundamentals and applications (2022), Molecules, 27, 5533.
Organisms: Arthrobacter sp., Catenovulum agarivorans, Catenovulum agarivorans MNH15, Catenovulum sp. DP03, Cellulosimicrobium sp. PX02, Rossellomorea aquimaris, Rossellomorea aquimaris S5, Pseudarthrobacter oxydans, Pseudarthrobacter oxydans KQ11
Protein: A0A059VLI3 [Pseudarthrobacter oxydans, Pseudarthrobacter oxydans KQ11]
Natural substrates and products: dextran + H2O -> isomaltooligosaccharides [Rossellomorea aquimaris, Pseudarthrobacter oxydans, Pseudarthrobacter oxydans KQ11, Rossellomorea aquimaris S5]; dextran + H2O -> isomaltotriose + isomaltotetraose + isomaltopentaose [Arthrobacter sp.]; dextran + H2O -> isomaltotriose + maltopentaose + isomaltooligosaccharides [Cellulosimicrobium sp. PX02]
Substrates and products: dextran + H2O -> D-glucose + D-maltose + maltoheptaose [Catenovulum agarivorans, Catenovulum agarivorans MNH15]; dextran + H2O -> D-maltose + maltotetraose + maltopentaose + maltoheptaose + higher molecular weight maltooligosaccharides [Catenovulum sp. DP03]
Metals and ions: Ca2+ (activates) [Pseudarthrobacter oxydans]; Co2+ (activates) [Pseudarthrobacter oxydans]; Sr2+ (activates) [Catenovulum agarivorans]
Activators (+): alcohol [Pseudarthrobacter oxydans]; xylitol [Pseudarthrobacter oxydans]
Inhibitors (-): Co2+ (strong inhibitory effect) [Catenovulum agarivorans]; Cu2+ (strong inhibitory effect) [Catenovulum agarivorans]; Fe3+ [Pseudarthrobacter oxydans]; Li+ (strong inhibitory effect) [Catenovulum agarivorans]; NH4+ (strong inhibitory effect) [Catenovulum agarivorans]; Ni2+ [Pseudarthrobacter oxydans]; SDS (inhibitory at 0.05% (w/v)) [Pseudarthrobacter oxydans]
Subunits: x * 70000, SDS-PAGE [Rossellomorea aquimaris]; x * 64000, SDS-PAGE [Arthrobacter sp.]; x * 110000, SDS-PAGE [Catenovulum agarivorans]; x * 75000, SDS-PAGE [Catenovulum sp. DP03]; x * 66200, SDS-PAGE [Pseudarthrobacter oxydans]
pH optimum: 5.5 [Arthrobacter sp.]; 6 [Rossellomorea aquimaris]; 7 [Pseudarthrobacter oxydans]; 7.5 [Cellulosimicrobium sp. PX02]; 8 [Catenovulum agarivorans, Catenovulum sp. DP03]
Temperature optimum: 40 °C [Catenovulum agarivorans, Cellulosimicrobium sp. PX02, Rossellomorea aquimaris]; 40-45 °C [Catenovulum sp. DP03]; 45 °C [Arthrobacter sp.]; 50 °C [Pseudarthrobacter oxydans]
pH stability: 5-9 (the enzyme is stable at pH 5.0-9.0) [Catenovulum agarivorans]; 5-9 (60% activity at pH 5.0-9.0 for 1 h) [Catenovulum sp. DP03]; 7-9 (the enzyme is stable at pH 7.0-9.0) [Cellulosimicrobium sp. PX02]
Thermal stability: the enzyme maintains 10% catalytic activity at 0 C [Catenovulum sp. DP03]; 10-30 °C (80% activity after 3 h incubation at 10-30) [Rossellomorea aquimaris]; 30 °C (the enzyme is stable at 30 C) [Catenovulum agarivorans]; 45 °C (the enzyme is stable at up to 45 C) [Cellulosimicrobium sp. PX02]; 60 °C (more than 60% activity at 60 C for 1 h) [Pseudarthrobacter oxydans]
Cloning: expressed in Escherichia coli BL21(DE3) and DH5alpha cells [Pseudarthrobacter oxydans]; expressed in Escherichia coli BL21(DE3) cells [Catenovulum sp. DP03, Rossellomorea aquimaris]
Purification: ammonium sulfate precipitation and ion exchange column chromatography [Catenovulum sp. DP03]; ammonium sulfate precipitation and Q Sepharose column chromatography [Pseudarthrobacter oxydans]; DEAE Sepharose column chromatography [Arthrobacter sp.]; magnetic bead chromatography [Rossellomorea aquimaris]
Application: food industry (the enzyme is used in the sugar industry) [Rossellomorea aquimaris, Arthrobacter sp., Catenovulum agarivorans, Cellulosimicrobium sp. PX02, Catenovulum sp. DP03, Pseudarthrobacter oxydans]; medicine (the enzyme is used to make blood substitutes, can be used to remove dental plaque and to enhance antibiotic activity in endocarditis) [Rossellomorea aquimaris, Arthrobacter sp., Catenovulum agarivorans, Cellulosimicrobium sp. PX02, Catenovulum sp. DP03, Pseudarthrobacter oxydans]
Names used: alpha-1,6-D-glucan-6-glucanohydrolase [Rossellomorea aquimaris, Arthrobacter sp., Catenovulum agarivorans, Cellulosimicrobium sp. PX02, Catenovulum sp. DP03, Pseudarthrobacter oxydans]; Dex [Rossellomorea aquimaris, Pseudarthrobacter oxydans]; dex2870 [Catenovulum sp. DP03]; Dex410 [Arthrobacter sp.]